KIF11
Organism: Homo sapiens
Identifier: P52732
Protein name: Kinesin-like protein KIF11

Regulation collected from pathway and interaction resources:
CDK1 (Cyclin-dependent kinase 1) activates KIF11 [HPRD, HPRD-phos, PhosphoPoint, PhosphoSite, REACH, RLIMS-P, SIGNOR, Sparser, dbPTM, iPTMnet, phosphoELM; PMID 16565220, 19007248, 19413330, 19664994, 19691289, 20068230, 20068231, 8548803, 9235942, 16455663, 21522128, 25660025, 19001501, 26615533, 27492783, 28487562, 32752229, 33280275, 33397492, 19690332]
NEK6 (Serine/threonine-protein kinase Nek6) activates KIF11 [PhosphoSite, REACH, RLIMS-P, SIGNOR, Sparser, dbPTM, iPTMnet; PMID 19001501, 22472437, 24152731, 24282781, 26615533, 27240320, 29250521, 33397492, 19007248]
NEK7 (Serine/threonine-protein kinase Nek7) activates KIF11 [PhosphoSite, REACH, SIGNOR; PMID 29276125, 30737284, 26615533, 29899413]
AURKA (Aurora kinase A) activates KIF11 [HPRD, PhosphoPoint, SPIKE; PMID 17939994, 15630414]
IKBKE (Inhibitor of nuclear factor kappa-B kinase subunit epsilon) acts on KIF11 [PhosphoPoint, SPIKE; PMID 14743216, 17145710]
SRC (Proto-oncogene tyrosine-protein kinase Src) acts on KIF11 [PhosphoSite, REACH, Sparser; PMID 28646493, 33280275]
ATM (Serine-protein kinase ATM) acts on KIF11 [SPIKE; PMID 17525332]
CDK2 (Cyclin-dependent kinase 2) acts on KIF11 [HPRD, NetworKIN, PhosphoSite, phosphoELM; PMID 17570479]
PTEN (Phosphatidylinositol 3,4,5-trisphosphate 3-phosphatase and dual-specificity protein phosphatase PTEN) activates KIF11 [SIGNOR; PMID 27492783]
TPX2 (Targeting protein for Xklp2) inhibits KIF11 [SIGNOR; PMID 26018074]
Signalling regulators without a cited paper, each acts on KIF11: CDK10, CDK11B, CDK12, CDK13, CDK16, CDK17, CDK18, CDK19, CDK20, CDK3, CDK4, CDK5, CDK6, CDK7, CDK8, CDK9 [HPRD, PhosphoSite, phosphoELM]
Signalling regulators without a cited paper, each inhibits KIF11: PRKN [Wang]
E2F4 (Transcription factor E2F4) regulates transcription of KIF11 [HTRIdb, PAZAR, ReMap, DoRothEA confidence B; PMID 17531812]
FOXP3 (Forkhead box protein P3) regulates transcription of KIF11 [HTRIdb; PMID 20554955]
JUN (Transcription factor Jun) induces transcription of KIF11 [ExTRI, NTNU.Curated; PMID 18845538]
hsa-miR-30a-5p targets the mRNA of KIF11 [miRTarBase; PMID 35140744]
Phosphorylation at Tyr125 by SRC [PhosphoSite, REACH, Sparser; PMID 28646493, 33280275]
Phosphorylation at Tyr211 by SRC [PhosphoSite, REACH, Sparser; PMID 28646493, 33280275]
Phosphorylation at Tyr231 by SRC [PhosphoSite, REACH, Sparser; PMID 28646493, 33280275]
Dephosphorylation at Thr926 by PTEN [SIGNOR; PMID 27492783]
Phosphorylation at Thr926 by CDK1 [HPRD, KEA, PhosphoSite, REACH, RLIMS-P, SIGNOR, Sparser, dbPTM, phosphoELM; PMID 16565220, 19007248, 19413330, 19664994, 19691289, 20068230, 20068231, 8548803, 9235942, 19001501, 26615533, 27492783, 28487562, 33280275, 33397492, 19690332]; CDK2 [HPRD, PhosphoSite, phosphoELM]; CDK3 [HPRD, PhosphoSite, phosphoELM]; CDK5 [HPRD, PhosphoSite, phosphoELM]; CDK10 [HPRD, PhosphoSite, phosphoELM]; CDK4 [HPRD, PhosphoSite, phosphoELM]; CDK6 [HPRD, PhosphoSite, phosphoELM]; CDK7 [HPRD, PhosphoSite, phosphoELM]; CDK8 [HPRD, PhosphoSite, phosphoELM]; CDK19 [HPRD, PhosphoSite, phosphoELM]; CDK11B [HPRD, PhosphoSite, phosphoELM]; CDK9 [HPRD, PhosphoSite, phosphoELM]; CDK13 [HPRD, PhosphoSite, phosphoELM]; CDK12 [HPRD, PhosphoSite, phosphoELM]; CDK16 [HPRD, PhosphoSite, phosphoELM]; CDK17 [HPRD, PhosphoSite, phosphoELM]; CDK18 [HPRD, PhosphoSite, phosphoELM]; CDK20 [HPRD, PhosphoSite, phosphoELM]
Phosphorylation at Ser1033 by NEK6 [PhosphoSite, REACH, RLIMS-P, SIGNOR, Sparser, dbPTM; PMID 19001501, 22472437, 24152731, 24282781, 26615533, 27240320, 29250521, 33397492, 19007248]; NEK7 [PhosphoSite, REACH, SIGNOR; PMID 26615533, 29899413]
Binding partners, no direction known: DCTN1 [HPRD, Lit-BM-17; PMID 9235942]; KIF11 [HINT, HPRD; PMID 11328809, 14672662, 15808464, 16439123, 16458511, 16603356, 16730979, 17251189, 17498954, 17766111, 18578472, 19793049, 19945875, 20018897, 20149654, 20597485, 21344920, 22248262, 22993085, 23658017, 23875972, 31459302, 31488701, 9235942]

Intercellular roles and location: intracellular, receptor